2-Oxo-glutaric acid + beta-Alanine = L-Glutamic acid + Malonate semialdehyde ( Pyrimidine Nucleotides and Nucleosides metabolism )

Organism: Homo sapiens
Source: INOH (Pathway Commons 12) MI0020238

Steps:

Step 1: Transference
Inputs: L-Glutamic acid + Malonate semialdehyde
Outputs: beta-Alanine + 2-Oxo-glutaric acid
Reversible.
Compartment: cell
Enzyme or catalyst: ABAT

Participating genes (1): ABAT